Kanamycin A (cpd01255) in ModelSEED biochemistry

formula C18H40N4O11, charge 4, mass 488.0; SMILES [NH3+]C[C@H]1O[C@H](O[C@H]2[C@H](O)[C@@H](O[C@H]3O[C@H](CO)[C@@H](O)[C@H]([NH3+])[C@H]3O)[C@H]([NH3+])C[C@@H]2[NH3+])[C@H](O)[C@@H](O)[C@@H]1O; InChIKey SBUJHOSQTJFQJX-NOAMYHISSA-R

Synonyms: (1S,2R,3R,4S,6R)-4,6-diazaniumyl-3-(6-azaniumyl-6-deoxy-alpha-D-glucopyranosyloxy)-2-hydroxycyclohexyl 3-azaniumyl-3-deoxy-alpha-D-glucopyranoside; kanamycin A tetracation

KEGG C01822; MetaCyc CPD-4821; ChEBI 58214

Formed in:
- H2O [inside] + ATP [inside] + Kanamycin A [inside] => ADP [inside] + Phosphate [inside] + H+ [inside] + Kanamycin A [outside] (rxn18850, EC 3.6.3.44)
- UDP-kanosamine + 2'-deamino-2'-hydroxyneamine <=> UDP + H+ + Kanamycin A (rxn23404, EC 2.4.1.-, 2.4.1.301)
Consumed in:
- ATP + Kanamycin A <=> ADP + H+ + Kanamycin 3'-phosphate (rxn01378, EC 2.7.1.95)
- NADP + Kanamycin A <=> NADPH + H+ + 2'-Dehydrokanamycin A (rxn40221, EC 1.1.1.355)
- Kanamycin A + O-Carbamoyladenylate => AMP + H+ + 6''-O-Carbamoylkanamycin A (rxn40315)
- GTP + Kanamycin A <=> GDP + H+ + kanamycin A 2''-phosphate (rxn40647, EC 2.7.1.190)
- H2O + ATP + Carbamoylphosphate + Kanamycin A => Phosphate + PPi + AMP + H+ + 6''-O-Carbamoylkanamycin A (rxn42208, EC 6.1.2.2)